Glycogen biosynthesis in Vibrio vulnificus (strain CMCP6)

Class: Glycan biosynthesis

Member: Glycogen synthase, gene glgA (VV1_2132), UniProt Q8DAR0, EC 2.4.1.21
  [(1->4)-alpha-D-glucosyl](n) + ADP-alpha-D-glucose = [(1->4)-alpha-D-glucosyl](n+1) + ADP + H(+) [RHEA:18189]
  Function: Synthesizes alpha-1,4-glucan chains using ADP-glucose.
  Evidence for the pathway: by sequence model
Member: 1,4-alpha-glucan branching enzyme GlgB, gene glgB (VV2_1252), UniProt Q8D4P0, EC 2.4.1.18
  Transfers a segment of a (1->4)-alpha-D-glucan chain to a primary hydroxy group in a similar glucan chain.
  Function: Catalyzes the formation of the alpha-1,6-glucosidic linkages in glycogen by scission of a 1,4-alpha-linked oligosaccharide from growing alpha-1,4-glucan chains and the subsequent attachment of the oligosaccharide to the alpha-1,6 position.
  Evidence for the pathway: by sequence model
Member: Glucose-1-phosphate adenylyltransferase 1, gene glgC1 (VV1_2131), UniProt Q8DAR1, EC 2.7.7.27
  alpha-D-glucose 1-phosphate + ATP + H(+) = ADP-alpha-D-glucose + diphosphate [RHEA:12120]
  Evidence for the pathway: by sequence model
Member: Glucose-1-phosphate adenylyltransferase 2, gene glgC2 (VV2_0214), UniProt Q8D7E0, EC 2.7.7.27
  alpha-D-glucose 1-phosphate + ATP + H(+) = ADP-alpha-D-glucose + diphosphate [RHEA:12120]
  Evidence for the pathway: by sequence model
